Pathway figure: Schematic representation of the consensus P450 catalytic cycle and peroxide shunt pathway
Paper: Photooxidation of cytochrome P450-BM3. Maraia E. Ener, et al. Proc Natl Acad Sci U S A. 2010 Nov 2;107(44):18783-18786. PMC2973866, F1
